Elementary Flux Modes Analysis of Functional Domain Networks Allows a Better Metabolic Pathway Interpretation
Elementary Flux Modes Analysis of Functional Domain Networks Allows a Better Metabolic Pathway Interpretation. Sabine Pérès, et al. PLoS One. 2013;8(10):e76143. PMC3812217, F1

The network was designed using CellDesigner with SBGN (see for the abbreviations). The rectangular nodes represent the enzymes' domains and the oval nodes represent the metabolites. The external nodes are surrounded by a blue outline. The symbol represents the catalytic activities on the reactions.
